Organism: Finegoldia magna (strain ATCC 29328 / DSM 20472 / WAL 2508) (Peptostreptococcus magnus)

Sub-pathway: AMP from IMP
Step 1 of 2: Adenylosuccinate synthetase, gene purA (FMG_0136), UniProt B0RZL3, EC 6.3.4.4
  IMP + L-aspartate + GTP = N(6)-(1,2-dicarboxyethyl)-AMP + GDP + phosphate + 2 H(+) [RHEA:15753]
  Cofactors: Mg(2+)
  Location: Cytoplasm
  Function: Plays an important role in the de novo pathway of purine nucleotide biosynthesis. Catalyzes the first committed step in the biosynthesis of AMP from IMP.
  Evidence for the pathway: by sequence model

Pathway: AMP biosynthesis via de novo pathway (purine metabolism) in Finegoldia magna (strain ATCC 29328 / DSM 20472 / WAL 2508) (Peptostreptococcus magnus).
